Pathway figure: DNA damage induced by topoisomerase inhibitors activates SAMHD1 and blocks HIV‐1 infection of macrophages
Paper: DNA damage induced by topoisomerase inhibitors activates SAMHD1 and blocks HIV‐1 infection of macrophages. Petra Mlcochova, et al. EMBO J. 2018 Jan 4;37(1):50-62. PMC5753034, F6
Automatic matches of the figure's words to Homo sapiens gene names (unchecked): SAMHD1, CDK1, MCM2

Caption: ETO/CTH‐induced DNA damage appears to promote a p53/p21‐dependent pathway. This is associated with cell cycle arrest, evidenced by decrease in MCM2 expression. Furthermore, CDK1—responsible for SAMHD1 phosphorylation—is downregulated. As a result, SAMHD1 is not phosphorylated and becomes active against HIV‐1 infection. Dephosphorylated, active SAMHD1 induced by DNA damage appears to block 2LTR and provirus formation.
